methanogenesis from H2 and CO2 (MetaCyc pathway; reactions matched in BKMS-react)

- formylmethanofuran dehydrogenase (EC 1.2.7.12): CO2 + methanofuran + reduced ferredoxin = formylmethanofuran + H2O + oxidized ferredoxin
   note: natural substrates, generic, protein
   ids: KEGG R03015; MetaCyc FORMYLMETHANOFURAN-DEHYDROGENASE-RXN; BRENDA BR1152,BS413330,BS438336
- methenyltetrahydromethanopterin cyclohydrolase (EC 3.5.4.27): 5,10-methenyl-5,6,7,8-tetrahydromethanopterin + H2O = 5-formyl-5,6,7,8-tetrahydromethanopterin
   note: natural substrates
   ids: KEGG R03464; MetaCyc 3.5.4.27-RXN; BRENDA BR26119
- 5,10-methylenetetrahydromethanopterin reductase (EC 1.5.98.2): 5-methyltetrahydromethanopterin + oxidized coenzyme F420 = 5,10-methylenetetrahydromethanopterin + reduced coenzyme F420
   note: natural substrates
   ids: KEGG R04464; MetaCyc METHELENE-THMPT-OXI-RXN; SABIO-RK 4147; BRENDA BR29453
- 5,10-methenyltetrahydromethanopterin hydrogenase (EC 1.12.98.2); hydrogenase (acceptor) (EC 1.12.99.6) [Escherichia coli K-12 hyaB, hybC, hyaA, hybO]: H2 + 5,10-methenyltetrahydromethanopterin = H+ + 5,10-methylenetetrahydromethanopterin
   note: natural substrates
   ids: KEGG R04455; MetaCyc H2-METHYLENE-THMPT-DEHYDRO-RXN; BRENDA BR37005
- tetrahydromethanopterin S-methyltransferase (EC 2.1.1.86): 5-methyl-5,6,7,8-tetrahydromethanopterin + CoM + 2 Na+/in = 5,6,7,8-tetrahydromethanopterin + 2-(methylsulfanyl)ethane-1-sulfonate + 2 Na+/out
   note: natural substrates
   ids: MetaCyc 2.1.1.86-RXN; BRENDA BR47637
- formylmethanofuran-tetrahydromethanopterin N-formyltransferase (EC 2.3.1.101): formylmethanofuran + 5,6,7,8-tetrahydromethanopterin = methanofuran + 5-formyl-5,6,7,8-tetrahydromethanopterin
   note: natural substrates
   ids: KEGG R03390; MetaCyc 2.3.1.101-RXN; BRENDA BR43965
Gene names in square brackets are Swiss-Prot proteins with that EC number.